Ortholog: TAK1-binding protein 2
KEGG ortholog K04404
Symbol: MAP3K7IP2, TAB2

Pathways
- MAPK signaling pathway (map04010)
- MAPK signaling pathway - fly (map04013)
- NF-kappa B signaling pathway (map04064)
- Apoptosis - fly (map04214)
- Osteoclast differentiation (map04380)
- Toll-like receptor signaling pathway (map04620)
- NOD-like receptor signaling pathway (map04621)
- Toll and Imd signaling pathway (map04624)
- IL-17 signaling pathway (map04657)
- TNF signaling pathway (map04668)
- Alcoholic liver disease (map04936)
- Pathogenic Escherichia coli infection (map05130)
- Shigellosis (map05131)
- Salmonella infection (map05132)
- Yersinia infection (map05135)
- Leishmaniasis (map05140)
- Toxoplasmosis (map05145)
- Hepatitis B (map05161)
- Measles (map05162)
- Herpes simplex virus 1 infection (map05168)
- Epstein-Barr virus infection (map05169)
- Human immunodeficiency virus 1 infection (map05170)
- Coronavirus disease - COVID-19 (map05171)
- Lipid and atherosclerosis (map05417)

Diseases
- Congenital heart defects, multiple type (H02199)

Genes in model organisms
- Homo sapiens (human): TAB2
- Mus musculus (house mouse): Tab2
- Drosophila melanogaster (fruit fly): Tab2
- Rattus norvegicus (rat): Tab2
- Danio rerio (zebrafish): tab2

References
- Takaesu G et al. TAB2, a novel adaptor protein, mediates activation of TAK1 MAPKKK by linking TAK1 to TRAF6 in the IL-1 signal transduction pathway. Mol Cell 5:649-58 (2000) doi:10.1016/S1097-2765(00)80244-0
